WU-04
Type: synthetic organic

Targets:
CoV 3C-like (main) protease (inhibitor, inhibition; pKd 7.4; sars-cov-2; PMID 36844503)
CoV 3C-like (main) protease (inhibitor, inhibition; pIC50 7.3; sars-cov; PMID 36844503)
CoV 3C-like (main) protease (inhibitor, inhibition; pIC50 6.0; mers-cov)
CoV 3C-like (main) protease (inhibitor, inhibition; pIC50 7.1; sars-cov-2; PMID 36844503)